MNXR134890: 9-methyl-3-oxo-decanoyl-ACP:NADP+ oxidoreductase

Reaction: 9-methyl-3-hydroxy-decanoyl-ACP (MNXM10474) + NADP(+) (MNXM5) = 9-methyl-3-oxo-decanoyl-ACP (MNXM10475) + NADPH (MNXM738702)
Not balanced or not checked.
Compounds:
- 9-methyl-3-hydroxy-decanoyl-ACP (MNXM10474; seedM:cpd11530)
- NADP(+) (MNXM5; chebi:58349), C21H25N7O17P3, charge -3, SMILES NC(=O)C1=CC=C[N+]([C@@H]2O[C@H](COP(=O)([O-])OP(=O)([O-])OC[C@H]3O[C@@H](N4C=NC5=C4N=CN=C5N)[C@H](OP(=O)([O-])[O-])[C@@H]3O)[C@@H](O)[C@H]2O)=C1
- 9-methyl-3-oxo-decanoyl-ACP (MNXM10475; seedM:cpd11529)
- NADPH (MNXM738702; chebi:57783), C21H26N7O17P3, charge -4, SMILES NC(=O)C1=CN([C@@H]2O[C@H](COP(=O)([O-])OP(=O)([O-])OC[C@H]3O[C@@H](N4C=NC5=C4N=CN=C5N)[C@H](OP(=O)([O-])[O-])[C@@H]3O)[C@@H](O)[C@H]2O)C=CC1
EC numbers: 1.1.1.0

The same reaction in each source database:
- ModelSEED rxn05393 (9-methyl-3-oxo-decanoyl-ACP:NADP+ oxidoreductase): NADPH + H+ + 9-methyl-3-oxo-decanoyl-ACP = NADP + 9-methyl-3-hydroxy-decanoyl-ACP
